ACADSB, acyl-CoA dehydrogenase, short/branched chain (Homo sapiens)

Lipid-related gene in the LIPID MAPS Proteome Database (LMP001132). Gene ID 36. UniProt P45954.

Synonyms: 2-MEBCAD; ACAD7; SBCAD
Map Location: 10q26.13
EC Number: 1.3.8.5
Summary: Short/branched chain acyl-CoA dehydrogenase(ACADSB) is a member of the acyl-CoA dehydrogenase family of enzymes that catalyze the dehydrogenation of acyl-CoA derivatives in the metabolism of fatty acids or branch chained amino acids. Substrate specificity is the primary characteristic used to define members of this gene family. The ACADSB gene product has the greatest activity towards the short branched chain acyl-CoA derivative, (S)-2-methylbutyryl-CoA, but also reacts significantly with other 2-methyl branched chain substrates and with short straight chain acyl-CoAs. The cDNA encodes for a mitochondrial precursor protein which is cleaved upon mitochondrial import and predicted to yield a mature peptide of approximately 43.7-KDa. [provided by RefSeq, Jul 2008]
Catalytic Activity: 2-methylbutanoyl-CoA + electron-transfer flavoprotein = (E)-2-methylbut-2-enoyl-CoA + reduced electron- transfer flavoprotein + H(+).
Catalytic Activity: Acyl-CoA + acceptor = 2,3-dehydroacyl-CoA + reduced acceptor.
Cofactor: Name=FAD; Xref=ChEBI
Disease: Short/branched-chain acyl-CoA dehydrogenase deficiency (SBCADD) [MIM
Function: Has greatest activity toward short branched chain acyl- CoA derivative such as (s)-2-methylbutyryl-CoA, isobutyryl-CoA, and 2-methylhexanoyl-CoA as well as toward short straight chain acyl-CoAs such as butyryl-CoA and hexanoyl-CoA. Can use valproyl- CoA as substrate and may play a role in controlling the metabolic flux of valproic acid in the development of toxicity of this agent.
Pathway: Lipid metabolism; mitochondrial fatty acid beta- oxidation.
Similarity: Belongs to the acyl-CoA dehydrogenase family.
Subcellular Location: Mitochondrion matrix.
Subunit: Homotetramer.
Tissue Specificity: Ubiquitous.
KEGG pathways: Fatty acid degradation; Fatty acid metabolism
BioCyc pathways: isoleucine degradation I
Reactome pathways: Branched-chain amino acid catabolism
GO function: acyl-CoA dehydrogenase activity (EXP); flavin adenine dinucleotide binding (IEA)
GO process: branched-chain amino acid catabolic process (TAS); cellular nitrogen compound metabolic process (TAS); fatty acid metabolic process (TAS); small molecule metabolic process (TAS)
GO component: extracellular vesicular exosome (IDA); mitochondrial matrix (TAS); mitochondrion (IDA)
Domains: Acyl-CoA dehydrogenase, conserved site; Acyl-CoA dehydrogenase/oxidase C-terminal; Acyl-CoA dehydrogenase/oxidase, N-terminal; Acyl-CoA dehydrogenase/oxidase, N-terminal and middle domain; Acyl-CoA oxidase/dehydrogenase, central domain